An enzyme

## Reaction
  ADP + [pyruvate, water dikinase] = AMP + [pyruvate, water dikinase] phosphate

## Substrates
  ADP; [pyruvate, water dikinase]

## Products
  AMP; [pyruvate, water dikinase] phosphate

This enzyme is [pyruvate, water dikinase] kinase.
EC 2.7.11.33
Class: Transferases > Transferring phosphorus-containing groups > Protein-serine/threonine kinases
Systematic name: ADP:[pyruvate, water dikinase] phosphotransferase
Also called: PSRP (ambiguous); PEPS kinase

## Comment
  The enzyme from the bacterium Escherichia coli is bifunctional and catalyses both the phosphorylation and dephosphorylation of EC 2.7.9.2, pyruvate, water dikinase. cf. EC 2.7.4.28, ([pyruvate, water dikinase] phosphate) phosphotransferase [1]. The enzyme is specific for a reaction intermediate form of EC 2.7.9.2, where it phosphorylates an active site histidine [1]. It has no activity toward EC 2.7.9.1 pyruvate, phosphate dikinase (cf. EC 2.7.11.32, [pyruvate, phosphate dikinase] kinase).

## Orthologs
  [pyruvate, water dikinase]-phosphate phosphotransferase / [pyruvate, water dikinase] kinase (ppsR, K09773): E. coli ppsR

## History
  EC 2.7.11.33 created 2012

## References
  Burnell JN. Cloning and characterization of Escherichia coli DUF299: a bifunctional ADP-dependent kinase--Pi-dependent pyrophosphorylase from bacteria. BMC Biochem 11:1 (2010) PMID:20044937
